Regulon: SPT8 regulon
Organism: Candida albicans SC5314
Source: YEASTRACT+
Targets: 895 genes: 0 with DNA binding evidence, 895 with expression evidence, 0 with both
Sign: positive means that the factor raises the gene's expression
Systematic name: C5_02900W_A
Product: SAGA complex subunit

RNA-seq analysis - WT vs TF Deletion (indirect evidence; Chow 2019, PMID 31053593). Strain PC538. Condition: Grown in YEP-Gal (2% agar) solid medium for 24 h. Transcription factor gene deletion. Genes negatively regulated (367):
AAP1, AAT21, ABP140, ACB1, ACF2, ACO2, ADE6, VIP1, AGE2, ANB1, APC1, ARG1, ARG4, ARG81, ARO1, ARO8, ASR1, ATF1, ATG15, AXL2, BAT22, BCK1, BFR1, BIO2, BMH1,
BNI4, BUD23, BUD5, BUL1, NAA25, C1_00660C_A, C1_03370W_A, C1_03690W_A, C1_06860W_A, C1_06910C_A, C1_07090C_A, ECO1, C1_07850C_A, YPK1, EFR3, C1_09390W_A, C1_10920W_A, C1_11140W_A, C1_11860W_A, C1_12660W_A, C1_12990W_A, C1_13000W_A, C1_13290W_A, C1_13720W_A, RPN11,
C2_00600C_A, RPN9, C2_01820C_A, ZRT3, C2_02420C_A, ECS3, C2_05850C_A, C2_08420W_A, C2_09550C_A, C2_10670W_A, C3_00170C_A, C3_03230C_A, C3_03670W_A, C3_04740C_A, C3_05300C_A, C3_05680W_A, C3_06440W_A, TAF12, C3_07100C_A, C3_07110W_A, DRS2, C3_07770C_A, C4_01090C_A, C4_01300W_A, C4_01570C_A,
C4_01600C_A, C4_01610C_A, C4_01620C_A, TAP42, C4_02040W_A, CAC1, C4_02700W_A, C4_02780W_A, C4_02960W_A, C4_03150W_A, C4_03290W_A, C4_04270W_A, C4_04800W_A, HUB1, PIS1, C4_06230C_A, C4_06690C_A, C4_06810C_A, C4_07060W_A, C5_00790C_A, DOP1, PRE4, C5_02500C_A, C5_04360C_A, C6_00540W_A,
C6_00560W_A, AIP5, C6_01460C_A, C6_01540C_A, C6_03600C_A, C6_04290W_A, C7_00780W_A, DOA10, C7_04260W_A, CAC2, CAS4, CBK1, CBR1, CCR4, CCT2, CCT3, CCT8, CDC13, CDC15, CDC48, CDC53, CFL5, CHK1, CHS1, CHS3,
CLA4, CMK2, CPP1, CPR6, CRM1, CR_01170W_A, CR_01720W_A, CR_02430C_A, CR_03520C_A, ARP5, CR_05700C_A, CR_06210C_A, CR_08900C_A, PRP4, CR_10290C_A, CSI2, CSR1, CTN3, CWH8, CYS3, CZF1, DAK2, DAP1, DCK1, DDC1,
DDI1, DED1, DEF1, DFG5, DIM1, DLD1, DPB2, DYN1, EAP1, ECM17, ECM22, ECM29, ECM3, ENA2, ERG12, ERG13, ERV46, EXO84, FAA4, FAS1, FAS2, GAL1, GAL10, GAL7, GCD1,
GCS1, GDE1, GFA1, GIN4, GIT1, GLE1, GLO3, GLT1, GRF10, HAC1, HEM13, HEM15, HGT6, HIS3, HIS5, HLJ1, HPC2, HSL1, HUT1, ILV1, IMH3, INT1, IPP1, JEM1, KAR2,
KEM1, KIN2, KIP3, LEU1, LEU2, LEU4, LYS1, LYS21, LYS4, MAC1, MCA1, MCT1, MDL1, MDR1, MED10, MED16, MET10, MET14, MET15, MET16, MET18, MET3, MET6, MNN4, MNT4,
MOB1, MON2, MPH1, MPT5, MVD, MXR1, NAB3, NAP1, NBP35, NIK1, NMA111, NOT4, NPL3, NPL4, NRG2, NSP1, OLE1, OPT1, OSH3, OYE2, PCK1, PCL2, PDI1, PDR6, PGA62,
PHO84, PHO89, PIN3, PKC1, POL3, PPZ1, PR26, PRB1, PRE5, PRE6, PRE8, PRO2, PRP45, PRP8, PTC4, PTP2, PUP1, RAD3, RAD52, RAD54, RAD59, RAT1, RFC3, RDH54, RFA1,
RFC1, RIM13, RIM15, RNR3, ROB1, ROT1, RPA190, RPN1, RPN10, RPN2, RPN4, RPO21, RPT1, RPT2, RPT5, RRN3, RTF1, RTG1, SAL6, SAP10, SAP9, SCH9, SCL1, SCW11, SEC18,
SEC24, SEC26, SEC27, SEC9, SEF1, SEN1, SEP7, SER33, SFP1, SGD1, SGT2, SHE3, SIN3, SIP5, KER1, SMM1, SNF2, SNO1, SNZ1, SPO7, SPT10, SRB8, SRO77, SRP101, SRP54,
SSA2, SST2, SSY5, STB3, STD1, STE11, STT3, SUL2, SWE1, SWI1, SYN8, SYS3, TCP1, TEF1, TEF2, TEP1, TFG1, THI13, TIP20, TPM2, TPO5, TRP3, TRP5, TRR1, TUB1,
TUP1, UBA1, UBA4, UBP6, UBR1, UME6, USO1, VAC7, VPS11, VPS36, VTC3, VTC4, WHI3, YCF1, YKT6, YMC2, YPS7

RNA-seq analysis - WT vs TF Deletion (indirect evidence; Chow 2019, PMID 31053593). Strain PC538. Condition: Grown in YEP-Gal (2% agar) solid medium for 24 h. Transcription factor gene deletion. Genes positively regulated (528):
ACH1, ACO1, ACP1, ACS2, ADE1, ADE13, ADE17, ADH1, ADH2, ADH3, ADK1, AFG1, AGC1, AGP2, AHA1, ALO1, ALP1, AMN1, AQY1, ARA1, ARF2, ARG3, ARG8, ASH1, ATO2,
ATP1, ATP14, ATP16, ATP17, ATP18, ATP19, ATP2, ATP20, ATP3, ATP4, ATP5, ATP7, ATX1, AUR1, AUT7, AYR1, BAT21, BCR1, BGL2, BNA4, BRG1, BUB2, BUD20, TSC13, C1_01580W_A,
C1_02160W_A, C1_02270C_A, C1_03280W_A, C1_03440C_A, C1_04030W_A, C1_04180W_A, C1_04370C_A, C1_05270C_A, C1_06840C_A, C1_08470W_A, C1_09000W_A, C1_09440W_A, C1_09620C_A, C1_09980C_A, C1_10190W_A, C1_10470W_A, C1_10730W_A, C1_11510C_A, C1_11880W_A, C1_13690C_A, C1_14090W_A, C2_00630C_A, C2_01030W_A, C2_01650W_A, C2_01860C_A,
C2_02120W_A, C2_02150C_A, C2_02270C_A, C2_03560C_A, C2_03950W_A, C2_04790C_A, C2_05300C_A, C2_05530C_A, C2_05860C_A, ZTA1, NAM8, C2_07800W_A, C2_08100W_A, C2_08540C_A, C2_10810W_A, C3_00340W_A, C3_00450C_A, C3_00620C_A, MNE1, C3_01850W_A, PMP3, C3_02770C_A, C3_04540C_A, C3_05120C_A, C3_06050C_A,
C3_06240C_A, C3_06560W_A, C3_06740W_A, C3_06750W_A, C3_07130W_A, VMA6, C4_00660W_A, C4_01950W_A, C4_02340W_A, C4_02420C_A, C4_02820W_A, MGM1, C4_03040W_A, C4_03410W_A, C4_03460C_A, C4_04820C_A, C4_06850C_A, C5_00030W_A, C5_00130C_A, C5_00820W_A, C5_00920W_A, C5_01050C_A, C5_01170W_A, C5_01420W_A, C5_02830W_A,
SPT8, C5_03410C_A, C5_04530W_A, COR1, C5_05250C_A, C6_00550W_A, AEP1, PMP1, C6_01980C_A, C6_03460W_A, C6_03730C_A, C6_04250W_A, C7_00060C_A, C7_00120W_A, C7_01020C_A, MCP1, C7_01950W_A, C7_02120C_A, C7_02480W_A, C7_03000C_A, CAM1, CAP1, CAR2, CAT2, CAT8,
CCC2, CDC19, CDC34, CDC42, CEK2, CEM1, CFL1, CFL2, CFL4, CHA1, CHO1, CIP1, CIT1, CLB2, COQ5, COX11, COX13, COX15, COX17, COX19, COX4, COX5, COX6, COX7, COX8,
COX9, CPA1, CPR3, CPY1, CRC1, CR_00490W_A, VHR1, CR_00990W_A, CR_01370C_A, CR_01420W_A, MRP21, VHT1, CR_03430W_A, CR_03640C_A, CR_04140W_A, CR_05480W_A, CR_06040W_A, CR_08550W_A, CR_09100C_A, CR_09750C_A, CR_10600C_A, CR_10830C_A, CTN1, CTR1, CTR2,
CUP2, CUP5, CUP9, CYB2, CYB5, CYC1, CYC3, CYT1, DAD3, DAL1, DDR48, DHH1, DLD2, DPM1, DSE1, DUO1, EAF6, ECI1, ECM15, EFH1, EGD1, EGD2, EHD3, EHT1, ENG1,
ENO1, EPL1, ERG1, ERG11, ERG20, ERG25, ERG26, ERG28, ERG3, ERG4, ERG5, ERV1, ERV25, ETR1, FAR1, FBA1, FBP1, FDH1, FET3, FLU1, FMP45, FOX2, FRE3, FRE7, FRP3,
FTR1, FUN31, FUR4, GAD1, GAT1, GCV1, GCV3, GDH3, GDT1, GLG2, GLK1, GNP1, GOR1, GPA2, GPD1, GPM1, GPX1, GRE2, GRX1, GTR1, GUT1, GUT2, HAP3, HEM2, HEM3,
HGT10, HHF1, HIT1, HMG1, HMS1, HOS3, HPA2, HSP12, HSP30, HSP31, HSP78, HTA1, HTA2, HXK2, HXT5, HYR1, ICL1, IDH1, IDI1, IDP2, IFE1, IFE2, IFM1, IMG2, IMP2,
INO1, INO4, ISU1, KGD1, KGD2, KNS1, KRE1, KTI11, KTI12, LAG1, LEU5, LPD1, LSC2, LSP1, MAL31, MAM33, MAS1, MCR1, MDG1, MDH1, MDH1-3, MDJ1, MDM34, MEP2, MGE1,
MIA40, MIH1, MIR1, MNN1, MNN2, MOH1, C5_01700W_A, MRP17, MRP2, MRP7, MRP8, MRPL10, MRPL3, MRPL33, MRPL40, MRPL6, MRPL8, MRPS9, MRS2, MSB2, MSM1, MSN4, MSS51, MSU1, MTM1,
MTO1, MUB1, NAT2, NAT5, NCB2, NCE102, NCE103, NPR1, NRG1, NTF2, OPI3, PAM16, PAM18, PCL5, PCL7, PDA1, PDB1, PDE1, PDE2, PDR16, PET100, PET9, PEX2, PFK1, PFK2,
PGA4, PGA48, PGA6, PGI1, PGK1, PHB2, PHM7, PHO13, PHO91, PIL1, PIR32, PMA1, PMC1, PMT4, PNC1, POL30, POR1, PRR2, PRY1, PSA2, PSD1, PSP1, PTR2, PUF3, PUT1,
PUT2, PUT4, PXA1, QCR2, QCR7, QCR8, QCR9, QDR2, RAD16, RBE1, RCH1, RCK2, RGS2, RGT1, RHO1, RIB1, RIB3, RIB4, RIM1, RIM101, RIM8, RIP1, RKI1, RNR1, RPL14,
RPL16A, RPL17B, RPL19A, RPL20B, RPL21A, RPL24A, RPL25, RPL29, RPL37B, RPL38, RPL39, RPL40B, RPP1B, RPS1, RPS16A, RPS17B, RPS18, RPS19A, RPS21B, RPS22A, RPS23A, RPS24, RPS25B, RPS26A, RPS27A,
RPS6A, RPS7A, RPS8A, RSN1, RVS161, SCS7, SCT2, SCW4, SDH1, SDH12, SDH2, SDH4, SFC1, SFH5, SHA3, SIM1, SIT1, SMF12, SNL1, SNQ2, SOD1, SOD2, SOL1, SSO2, STI1,
STP1, STP4, SUR2, SUR7, SYG1, TAL1, TDH3, TEC1, THG1, THI4, TIF11, TIM10, TIM12, TIM21, TIM9, TMA19, TNA1, TOM22, TOM40, TOM70, TPI1, TPO3, TPO4, TPS1, TRX1,
TUF1, TVP18, TYE7, UBC8, UGA4, URA1, URA2, URA3, URA4, URA5, USO5, UTR2, VCX1, VMA10, VMA11, VRG4, XOG1, YAH1, YAK1, YDC1, YHB1, YMX6, YNK1, YOR1, YPT53,
YST1, ZRT101, ZRT2
